One subsystem of iCstr1054FB23 (BioModels MODEL2304270001), a genome-scale metabolic model of Corynebacterium striatum: 2 reactions and 3 genes.

reaction | equation | compartment | EC | gene rule | PMID
Acetate kinase | Acetate + ATP ⇌ Acetyl phosphate + ADP | default | 2.7.2.1, 2.7.2.15 | I6I11_07215 or I6I11_07240 | -
Phosphotransacetylase | Acetyl-CoA + Phosphate ⇌ Acetyl phosphate + CoA | default | 2.3.1.8 | I6I11_07220 | -

Genes: I6I11_07215, I6I11_07240, I6I11_07220

Subsystem: Taurine and hypotaurine metabolism